N-Formyl-L-tyrosine (cpd16878) in ModelSEED biochemistry

formula C10H10NO4, charge -1

BiGG Nfortyr

Formed in:
- L-Tyrosine + 10-Formyltetrahydrofolate <=> H+ + Tetrahydrofolate + N-Formyl-L-tyrosine (rxn13410)
Consumed in:
- NADPH + H+ + 2 N-Formyl-L-tyrosine <=> NADP + N,N-bisformyl-dityrosine (rxn13363)